# Fosthiazate
KEGG compound C18402

[Properties]
  Formula: C9H18NO3PS2
  Exact mass: 283.0466
  Mol weight: 283.35

[Classification]
  Pesticides > Pesticides > Insecticides > Nematicides

[Cross-references]
  CAS: 98886-44-3
  PubChem: 124489076
  ChEBI: 38692
